# Cerebral Hemorrhage
Organism: Homo sapiens
Source: DisGeNet, disease

Members (28):
1. ACE, BAX, BCL2, BCL2L1, CASP3, CASP8, CNTF, COL4A1, COL4A2, F7, FLT1, HMOX1, HMOX2, ITGA2B, ITGAV, ITGB3, KDR, MMP2, MMP3, MMP9, NPPB, PLAT, PLAU, POMC, S100B, SERPINC1, SPP1, VEGFA